SH3YL1 (SH3 domain containing, Ysc84-like 1 (S. cerevisiae))
Signalling relations curated in SPIKE. Organism: Homo sapiens.

Interacts with: HCLS1 (IP) [PMID 16713569]; VIM (IP) [PMID 16169070]; GFAP (IP) [PMID 16189514]